MNXR160481: Transport of 1-Pentadecanoylglycerophosphoethanolamine (C15:0 Pe)

Reaction: H(+) [side 1] + ADP [side 1] + LysoPE(0:0/15:0) [side 2] + phosphate [side 1] = ATP [side 1] + LysoPE(0:0/15:0) [side 1] + H2O [side 1]
Mass and charge balanced. Transport between compartments.

The same reaction in each source database:
- BiGG PE15_HSABCt (Transport of 1-Pentadecanoylglycerophosphoethanolamine (C15:0 Pe)): ADP C10H12N5O10P2 [cytosol] + H+ [cytosol] + Phosphate [cytosol] + 1-Pentadecanoylglycerophosphoethanolamine (C15:0 Pe) [extracellular] = ATP C10H12N5O13P3 [cytosol] + H2O H2O [cytosol] + 1-Pentadecanoylglycerophosphoethanolamine (C15:0 Pe) [cytosol]
